Reactions of EC class 1.20.1 outside named pathways (BKMS-react)

- phosphonate dehydrogenase (EC 1.20.1.1): phosphonate + NAD+ + H2O = phosphate + NADH + H+
   note: natural substrates
   ids: KEGG R05746; MetaCyc 1.20.1.1-RXN; SABIO-RK 5339; BRENDA BR29382
-  (EC 1.20.1.M1): phenylarsonous acid + dioxygen + NADPH = phenylarsonate + NADP+ + H2O
   note: natural substrates
   ids: MetaCyc RXN-21017